Schematic diagram of high mobility group protein B1 (HMGB1) signaling pathways in hepatocellular carcinoma (HCC)
The Role of HMGB1 Signaling Pathway in the Development and Progression of Hepatocellular Carcinoma: A Review. Xuanbin Wang, et al. Int J Mol Sci. 2015 Sep;16(9):22527-22540. PMC4613322, Figure 1

Schematic diagram of high mobility group protein B1 (HMGB1) signaling pathways in hepatocellular carcinoma (HCC). “?” represents that the more evidence is required.

Possible Homo sapiens genes, matched automatically to the figure's text: HMGB1, AGER, TLR2, TLR4, TREM1, BBOX1
